Reaction: ATP + Indolebutyric acid + Asparagine <-> Diphosphate + AMP + (Indol-3-yl)butanoyl-asparagine (SABIO-RK)

Arabidopsis thaliana: Acid--amino-acid ligases (peptide synthases) (EC 6.3.2), GH3.1 (O82333). Source: Arabidopsis thaliana GH3.15 acyl acid amido synthetase has a highly specific substrate preference for the auxin precursor indole-3-butyric acid (PMID 29462792).
  Indolebutyric acid + ATP + Asparagine => AMP + Diphosphate + (Indol-3-yl)butanoyl-asparagine; cofactor Mg2+; rate law Michaelis-Menten; recombinant; concentration(ATP) 0.001 M, Km(Indolebutyric acid) 0.017 ± 0.0125 M, concentration(Asparagine) 0.01 M, kcat/Km(Indolebutyric acid) 17 M^-1 s^-1, kcat 0.2833 ± 0.3333 s^-1, concentration(Mg2+) 0.003 M, concentration(Indolebutyric acid) 0 to 0.01 M